Complex: Translocon-associated protein (TRAP) complex
Species: Canis lupus familiaris
Database: CORUM
Description: TRAP complex regulates the retention of ER resident proteins. Since SSR3 and SSR4 from dog were not available in the UniProt database at the time of annotation, the orthologous human proteins were used.
Functions: intracellular protein transport; protein targeting; protein transport; calcium ion binding; protein transporter activity; transport; endoplasmic reticulum
Purification: blue native page
Reference: PMID 10471800

Subunits (4):
- SSR1 (signal sequence receptor subunit 1): Translocon-associated protein subunit alpha
- SSR2 (signal sequence receptor subunit 2): Translocon-associated protein subunit beta
- SSR3 (signal sequence receptor subunit 3): Translocon-associated protein subunit gamma
- SSR4 (signal sequence receptor subunit 4): Translocon-associated protein subunit delta
